Type: protein
Organism: Homo sapiens

Curated causal relations that act on it:
- IGF1 (Insulin-like growth factor 1) up-regulates [this protein] (indirect).
  Evidence (PMID 10448861; Mus musculus): Treatment with igf-1 or insulin and dexamethasone mobilizes intracellular calcium, activates the ca2+/calmodulin-dependent phosphatase calcineurin, and induces the nuclear translocation of the transcription factor nf-atc1.
- CALM1 (Calmodulin-1) up-regulates [this protein] by binding.
  Evidence (PMID 11796223; Homo sapiens): Calcium-bound calmodulin associates with calcineurin (cn), releasing the phosphatase from the repressive effects on an autoinhibitory domain.
- CALM2 (Calmodulin-2) up-regulates [this protein] by binding.
  Evidence (PMID 11796223; Homo sapiens): Calcium-bound calmodulin associates with calcineurin (cn), releasing the phosphatase from the repressive effects on an autoinhibitory domain.
- CALM3 (Calmodulin-3) up-regulates [this protein] by binding.
  Evidence (PMID 11796223; Homo sapiens): Calcium-bound calmodulin associates with calcineurin (cn), releasing the phosphatase from the repressive effects on an autoinhibitory domain.
- cyclosporin A (chemical) down-regulates [this protein] by chemical inhibition.
  Evidence (PMID 15276472; Homo sapiens): Calcineurin catalytic activity is inhibited by the immunosuppressive drugs cyclosporine and fk506 through complexes with immunophilin proteins.
- tacrolimus (anhydrous) (chemical) down-regulates [this protein] by chemical inhibition.
  Evidence (PMID 15276472; Homo sapiens): Calcineurin catalytic activity is inhibited by the immunosuppressive drugs cyclosporine and fk506 through complexes with immunophilin proteins.

Regulated entity: PPP3CB
Identifier: P16298
Protein name: Serine/threonine-protein phosphatase 2B catalytic subunit beta isoform